Organism: Salmonella paratyphi A (strain AKU_12601)

Member: Acyl carrier protein, gene acpP (SSPA1539), UniProt B5BAH9
  Location: Cytoplasm
  Function: Carrier of the growing fatty acid chain in fatty acid biosynthesis.
  Evidence for the pathway: by sequence model
Member: 3-hydroxydecanoyl-[acyl-carrier-protein] dehydratase, gene fabA (SSPA1656), UniProt B5BBL3, EC 4.2.1.59, 5.3.3.14
  a (3R)-hydroxyacyl-[ACP] = a (2E)-enoyl-[ACP] + H2O [RHEA:13097]
  (3R)-hydroxydecanoyl-[ACP] = (2E)-decenoyl-[ACP] + H2O [RHEA:41860]
  (2E)-decenoyl-[ACP] = (3Z)-decenoyl-[ACP] [RHEA:23568]
  Location: Cytoplasm
  Function: Necessary for the introduction of cis unsaturation into fatty acids. Catalyzes the dehydration of (3R)-3-hydroxydecanoyl-ACP to E-(2)-decenoyl-ACP and then its isomerization to Z-(3)-decenoyl-ACP. Can catalyze the dehydratase reaction for beta-hydroxyacyl-ACPs with saturated chain lengths up to 16:0, being most active on intermediate chain length.
  Evidence for the pathway: by sequence model

Pathway: fatty acid biosynthesis (lipid metabolism) in Salmonella paratyphi A (strain AKU_12601).
